Reaction catalysed:
- an aliphatic primary amide = an aliphatic nitrile + H2O
Rhea reactions: an aliphatic primary amide = an aliphatic nitrile + H2O (RHEA:12673)
Cofactors recorded on its proteins: Co(3+) (5), Fe(3+) (4)

Swiss-Prot proteins (9 in 8 organisms):
- Caldalkalibacillus thermarum (strain TA2.A1): nthA (F5L3T2)
- Monosiga brevicollis (Choanoflagellate): 37534 (A9V2C1)
- Pseudomonas chlororaphis (Pseudomonas aureofaciens): nthA (P27764)
- Pseudomonas putida (Arthrobacter siderocapsulatus): nthA (P97051)
- Pseudonocardia thermophila: Q7SID2
- Rhodococcus erythropolis (Arthrobacter picolinophilus): nthA (P13448)
- Rhodococcus rhodochrous: nhhA (P21219), P29378
- Rhodococcus sp: nthA (Q53118)

This is EC 4.2.1.84, nitrile hydratase.
Other names: nitrilase; nitrile hydro-lyase
Class: Lyases (EC 4.-.-.-) > Carbon-oxygen lyases (EC 4.2.-.-) > Hydro-lyases (EC 4.2.1.-)
Comments:
- Acts on short-chain aliphatic nitriles, converting them into the corresponding acid amides.
- Does not act on these amides or on aromatic nitriles (cf. EC 3.5.5.1).
